Reaction: S-Adenosyl-L-methionine + N-Acetyl-S-trans,trans-farnesyl-D-cysteine <-> S-Adenosyl-L-homocysteine + N-Acetyl-S-trans,trans-farnesyl-D-cysteine methyl ester (SABIO-RK)
MetaNetX Reaction: MNXR131242

Mus musculus: protein-S-isoprenylcysteine O-methyltransferase (EC 2.1.1.100), Icmt (Q9EQK7). Source: Effects of farnesylcysteine analogs on protein carboxyl methylation and signal transduction (PMID 1939182).
  N-Acetyl-S-trans,trans-farnesyl-D-cysteine + S-Adenosyl-L-methionine => N-Acetyl-S-trans,trans-farnesyl-D-cysteine methyl ester + S-Adenosyl-L-homocysteine; tissue brain; pH 7.9, 37 °C; Km(N-Acetyl-S-trans,trans-farnesyl-D-cysteine) 4e-05 M, concentration(S-Adenosyl-L-methionine) 1e-05 M, Vmax 8.333e-12 mol s^-1 g^-1